MNXR114561: (2S,3S)-2-hydroxybutane-1,2,3-tricarboxylate hydro-lyase (2-methyl-trans-aconitate forming)

Reaction: (2S,3S)-2-methylcitrate = 2-methyl-trans-aconitate + H2O
Mass and charge balanced.
Compounds:
- (2S,3S)-2-methylcitrate (MNXM1108544; chebi:58853), C7H7O7, charge -3, SMILES C[C@H](C(=O)[O-])[C@@](O)(CC(=O)[O-])C(=O)[O-]
- 2-methyl-trans-aconitate (MNXM5311; chebi:58915), C7H5O6, charge -3, SMILES C/C(C(=O)[O-])=C(/CC(=O)[O-])C(=O)[O-]
- H2O (WATER; mnx:WATER), H2O, charge 0, SMILES [H]O[H]
EC numbers: 4.2.1.117 (2-methylcitrate dehydratase (2-methyl-trans-aconitate forming))

The same reaction in each source database:
- KEGG R11263 ((2S,3S)-2-hydroxybutane-1,2,3-tricarboxylate hydro-lyase (2-methyl-trans-aconitate forming)): 2-Methylcitrate <=> 2-Methyl-trans-aconitate + H2O
- MetaCyc RXN-8979: (2S,3S)-2-methylcitrate => H2O + 2-methyl-trans-aconitate
- Rhea 26522: (2S,3S)-2-methylcitrate = 2-methyl-trans-aconitate + H2O
- ModelSEED rxn25279 (2-methylcitrate dehydratase (2-methyl-trans-aconitate forming); (2S,3S)-2-hydroxybutane-1,2,3-tricarboxylate hydro-lyase (2-methyl-trans-aconitate forming); RXN-8979.c): (2S,3S)-2-hydroxybutane-1,2,3-tricarboxylate = H2O + 2-methyl-trans-aconitate
